Candidate Homo sapiens genes, from OCR of the figure and alias matching: G6PD, FAS, ACOX2, ACOXL, ACOX1, FABP3

Caption: Proposed pathway of how dietary cholesterol regulates lipid metabolism and molting events of the putative ecdysone signalling pathway in swimming crabs (Portunus trituberculatus). Red arrows represent increase; green arrows represent decrease; blue arrow indicates the path direction. CHO = cholesterol; HDL-C = high-density lipoprotein cholesterol; LDL-C = low-density lipoprotein cholesterol; srb = class B scavenger receptors; ldlr = low-density lipoprotein receptor; fas = fatty acid synthase; g6pd = glucose 6-phosphate dehydrogenase; tgl = triacylglycerol lipase; pl = pancreatic lipase; acox1 = acyl-CoA oxidase 1; acox2 = acyl-CoA oxidase 2; fabp3 = fatty acid binding protein 3; MF = methyl farnesoate; famet = farnesoic acid O-methyltransferase; met = methoprene-tolerant protein; MIH = molt-inhibiting hormone; CHH = crustacean hyperglycemic hormone; EcR = ecdysone receptor; RXR = retinoid-x receptor; e75, nuclear hormone receptor E75; br-c = broad-complex; chi1 = chitinase 1.
Paper: Dietary cholesterol promotes growth and ecdysone signalling pathway by modulating cholesterol transport in swimming crabs (Portunus trituberculatus). Tingting Zhu, et al. Anim Nutr. 2022 Sep;10:249-260. PMC9234081, F6
Pathway figure: Dietary cholesterol promotes growth and ecdysone signalling pathway by modulating cholesterol transport in swimming crabs (Portunus trituberculatus)
